AKIRIN2 (Homo sapiens): relations recorded in Comparative Toxicogenomics Database
Gene-to-gene relations here were derived automatically, often by joining two papers through a shared chemical. They need not mean that one gene acts on the other.

AKIRIN2 has its state changed by AQP7 [PMID 11972053, 32406909]; AQP9 [PMID 11972053, 19341753, 32406909]; AS3MT [PMID 28537708, 32406909]; CTSL [PMID 23968587, 32406909]; GSTO1 [PMID 16930657, 32406909]; PNP [PMID 12928150, 19248796, 32406909]; SLCO1B1 [PMID 16479312, 32406909].
AKIRIN2 is affected by (-)-epigallocatechin 3-gallate [PMID 22079256]; 1-fluoro-2,4-dinitrobenzene [PMID 23999411]; 17beta-estradiol [PMID 19167446]; 3,3',5-triiodo-L-thyronine [PMID 23397585]; 4-(ethoxymethylene)-2-phenyloxazol-5-one [PMID 23999411]; Arsenic Trioxide [PMID 22521957]; Lactic Acid [PMID 30851411]; N(alpha)-methyl-L-tryptophan [PMID 31054353]; T-2 toxin [PMID 26141394, 34581912]; aflatoxin B1 [PMID 27153756]; aristolochic acid A [PMID 33212167]; arsenite(3-) [PMID 32406909]; atrazine [PMID 22378314]; benzo[a]pyrene [PMID 20106945, 21632981, 26238291, 27901495]; bisphenol A [PMID 25181051, 33670352, 34947998]; cadmium atom [PMID 23369406]; caffeine [PMID 35688186]; cisplatin [PMID 27594783]; cobalt dichloride [PMID 19320972]; copper(II) sulfate [PMID 19549813]; cyclosporin A [PMID 20106945, 21632981]; doxorubicin [PMID 29803840]; formaldehyde [PMID 23649840]; nickel atom [PMID 24768652, 25583101]; paracetamol [PMID 21420995, 29067470].
AKIRIN2 is affected by potassium chromate [PMID 22079256]; quercetin [PMID 21632981]; sulforaphane [PMID 31838189]; temozolomide [PMID 31758290]; testosterone [PMID 33359661]; valproic acid [PMID 25979313, 29154799]; vorinostat [PMID 27188386]; zoledronic acid [PMID 20977926].
AKIRIN2 is in a complex with G3BP1.